# References for The Virulence-associated Protein (plasmid) (VapA/B) Family (TC 1.A.150)

Nehls, C., M. Schröder, T. Haubenthal, A. Haas, and T. Gutsmann. (2024). The mechanistic basis of the membrane-permeabilizing activities of the virulence-associated protein A (VapA) from Rhodococcus equi. Mol. Microbiol. 121: 578-592.